Scnn1b mouse PMID:28567665
Organism: Mus musculus
Type: Gene Ontology causal activity model
Gene products: Scnn1b, Slc12a3, Stk39

Steps, upstream to downstream:
1. activity of Scnn1b [mutant phenotype: PMID 28567665]
   occurs in: plasma [PMID 28567665]
   is causally upstream of or within potassium ion homeostasis [mutant phenotype: PMID 28567665]

2. activity of Scnn1b [mutant phenotype: PMID 28567665]
   occurs in: plasma [PMID 28567665]
   is causally upstream of or within sodium ion homeostasis [mutant phenotype: PMID 28567665] (lower plasmasodium)

3. activity of Scnn1b [mutant phenotype: PMID 28567665]
   occurs in: nephron [PMID 28567665]
   is causally upstream of or within step 4 (gene expression) [mutant phenotype: PMID 28567665]

4. gene expression
   input: Stk39 [PMID 28567665]; Slc12a3 [PMID 28567665]

5. activity of Scnn1b [mutant phenotype: PMID 28567665]
   occurs in: plasma [PMID 28567665]
   is causally upstream of or within aldosterone metabolic process [mutant phenotype: PMID 28567665] (more than tenfold increase in plasma aldosterone levels)

6. activity of Scnn1b [mutant phenotype: PMID 28567665]
   occurs in: plasma [PMID 28567665]
   is causally upstream of or within renal system process [mutant phenotype: PMID 28567665]

7. activity of Scnn1b [mutant phenotype: PMID 28567665]
   is causally upstream of or within multicellular organism growth [mutant phenotype: PMID 28567665] (severe weight loss)

8. activity of Scnn1b [mutant phenotype: PMID 28567665]
   is causally upstream of or within step 9 (multicellular organismal-level water homeostasis) [mutant phenotype: PMID 28567665] (decrease in water intake)

9. multicellular organismal-level water homeostasis
   part of: multicellular organism growth [PMID 28567665]

10. activity of Scnn1b [mutant phenotype: PMID 28567665]
   is causally upstream of or within erythrocyte homeostasis [mutant phenotype: PMID 28567665] (increased hematocrit)

11. activity of Scnn1b [mutant phenotype: PMID 28567665]
   is causally upstream of or within step 12 (response to food) [mutant phenotype: PMID 28567665]

12. response to food
   part of: multicellular organism growth [PMID 28567665]